Ligand: Fgf9
Organism: Rattus norvegicus
Protein name: Fibroblast growth factor 9

Receptors in cell-cell communication lists:
- Fgfr1 (Fibroblast growth factor receptor 1): listed by ConnectomeDB2025; inferred from the human pair; PMID 16597617, 8663044
- Fgfr2: listed by ConnectomeDB2025; inferred from the human pair; PMID 16597617, 8576175, 8663044
- Fgfr3: listed by ConnectomeDB2025; PMID 10574949, 15231666, 16597617, 8576175, 8663044
- Fgfr4 (Fibroblast growth factor receptor 4): listed by ConnectomeDB2025; inferred from the human pair; PMID 8663044